Organism: Mus musculus

Components:
- Axin1 (Axin-1, UniProt O35625), 1 copy
- Apc (Adenomatous polyposis coli protein, UniProt Q61315)
- Csnk1a1 (Casein kinase I isoform alpha, UniProt Q8BK63)
- Gsk3b (Glycogen synthase kinase-3 beta, UniProt Q9WV60), 1 copy

EC: 2.7.11.1, 2.7.11.26
Rhea reactions: RHEA:17989, RHEA:46608
PDB structures: 4nu1
Evidence: biological system reconstruction evidence based on inference from background scientific knowledge used in manual assertion (ECO:0005547)
References: PMID 25200911, PMID 23169527

Complex: Beta-catenin destruction core complex, Apc-Axin1-Gsk3b variant
Complex Portal accession: CPX-103

Phosphorylates cytoplasmic beta-catenin (Ctnnb1, Q02248) in the absence of WNT-signalling, thus positively controlling its continuous proteasome-mediated degradation. Csnk1a1 phosphorylates Ctnnb1 on Ser-45 and primes successive phosphorylation of Thr-41, Ser-37, and Ser-33 by GSK3. Phosphorylation of Ctnnb1 promotes its subsequent ubiquitination which targets the protein for degradation by the proteasome. Without Wnt, Axin is also phosphorylated by GSK3, and thereby kept in an active, open conformation for beta-catenin binding and degradation. Upon Wnt stimulation, the ternary Wnt-Fz-Lrp6 complex is formed and recruits the scaffold protein Dvl and the beta-catenin destruction complex. As a result, GSK3 is inhibited, Ctnnb1 is not ubiquitinated and accumulates in the nucleus, where it acts as a coactivator for transcription factors of the Tcf/Lef family, leading to activation of Wnt responsive genes.

Properties: Axin serves as scaffold of this complex and binds directly to all complex components.

Gene Ontology: protein serine/threonine kinase activity (GO:0004674); beta-catenin destruction complex (GO:0030877); beta-catenin binding (GO:0008013); proteasome-mediated ubiquitin-dependent protein catabolic process (GO:0043161)